Automatic matches of the figure's words to Homo sapiens gene names (unchecked): INSR, AK2, STAT3, PDE3B, FAS, TG, LPL, GC

Caption: Intracellular pathways of factors regulating adipogenesis, lipogenesis and lipolysis in the adipocyte. To simplify, only mechanisms that are primary targets of maternal nutrition manipulations have been represented. Triglycerides (TG) circulate in blood in the form of lipoproteins. Free fatty acids (FFA) that are released from lipoproteins, catalyzed by lipoprotein lipase (LPL), diffuse into the adipocyte. Intracellular FFA are converted to fatty acyl-CoA, and are then re-esterified to form TG using glycerol-3 phosphate (glycerol-3P) that is generated from glucose metabolism. FFAs may also originate from acetyl-CoA (de novo lipogenesis) driven by the lipogenic enzymes acetyl-CoA carboxylase (ACC) and fatty acid synthase (FAS). Lipolysis occurs via a cAMP-mediated cascade, which results in the phosphorylation of hormone-sensitive lipase (HSL), an enzyme which hydrolyzes TG into FFA and glycerol. These FFA are then free to diffuse into the blood. Leptin binding to its receptor (Ob-Rb) induces activation of Janus activated kinase 2 (JAK2), receptor dimerization, JAK2-mediated phosphorylation of intracellular part of Ob-Rb, phosphorylation and activation of signal transducer and activator of transcription 3 (STAT3). Activated STAT3 dimerizes and translocates to the nucleus to transactivate target genes. Insulin binding to its receptor (InsR) induces receptor tyrosine autophosphorylation, activation of insulin receptor substrates (IRSs)/phosphatidylinositol 3-kinase (PI3K)/protein kinase B (Akt/PKB) signaling pathways. Leptin and insulin action is both linked to the common PI3K signaling pathway. Insulin enhances the storage of fat as TG by increasing LPL and lipogenic enzyme activities. It also facilitates the transport of glucose by stimulating GLUT4 glucose transporter. In addition, phosphorylation and activation of cyclic nucleotide phosphodiesterases 3B (PDE3B) is a key event in the antilipolytic action of insulin, decreasing cAMP level in adipocyte. In contrast, leptin presents anti-lipogenic effects by suppressing expression and activity of lipogenic enzymes (i.e., fatty acid synthase [FAS]). Both hormones may also activate adipogenesis. Adipogenesis is driven by the expression of adipogenic and lipogenic transcription factors including peroxisome proliferator-activated receptor-γ (PPARγ), CCAAT/enhancer binding protein (C/EBPα, β, γ), the sterol regulatory element-binding protein 1c (SREBP1c) as well as the expression of specific lipid-metabolizing enzymes such as FAS. Noradrenaline released from the sympathetic autonomic nervous system binds β-adrenoreceptor (β-AR) and activates lipolysis. Glucocorticoids (GC) bind intracellular glucocorticoid receptor (GR) and/or mineralocorticoid receptor (MR) and can also modulate adipogenesis and/or lipogenesis. This may be due either to an increase in circulating GC and/or to an increase in adipose tissue 11β-hydroxysteroid dehydrogenase type 1 (11β-HSD1) activity that amplifies local GC actions by converting inactive GC metabolites (11-dehydrocorticosterone, 11DHC) to active GC (corticosterone) (in rodents) or inactive cortisone to active cortisol (in humans). 11β-hydroxysteroid dehydrogenase type 2 (11β-HSD2) that degrades active GC to inactive metabolites is also found in adipose tissue.
Paper: The cellularity of offspring's adipose tissue is programmed by maternal nutritional manipulations. Simon Lecoutre, et al. Adipocyte. 2014 Oct-Dec;3(4):256-262. PMC4550685, F1
Pathway figure: Intracellular pathways of factors regulating adipogenesis, lipogenesis and lipolysis in the adipocyte
